Regulon: WTM1 regulon
Species: Saccharomyces cerevisiae S288c
Database: YEASTRACT+
Systematic name: YOR230W
Product: transcriptional modulator
Targets: 192 genes: 6 with DNA binding evidence, 187 with expression evidence, 1 with both
Sign: positive means that the factor raises the gene's expression

Chip-on-chip (direct evidence; Harbison 2004, PMID 15343339). Strain S288c. Condition: YPD medium; mid-log phase. Genes bound (6):
HIM1, STP1, PMT6, VPS65, VPS38, REC8

Microarray analysis - WT vs TF Deletion (indirect evidence; Reimand 2010, PMID 20385592). Strain BY4741; S288C; R1158. Condition: Standard YPD conditions Dataset ewxtracted from The Longhorn Array Database (LAD). Transcription factor gene deletion. Genes positively regulated (77):
YBR089W, TPS1, OPY1, WWM1, RPN11, BUD9, YGR137W, YGR219W, PAU12, ARG4, UBP7, EMC5, STS1, ATP12, ASF1, VPH2, NTR2, GIS3, ICT1, YLR177W, CPR6, BUR2, YLR252W, YLR269C, CIS1,
VPS38, MRPL4, TUB3, GTR1, YML119W, YML053C, YPT7, ADI1, FMS1, MRPL3, YMR052C-A, ARG7, LAF1, ERG29, GID8, CEP3, DDR48, YMR181C, GYL1, ROT1, RAD14, TRI1, PRE5, YAF9, YNL092W,
END3, HEF3, YNR065C, GRE2, YOL150C, MCH4, BRX1, PSH1, AKR2, PEP12, CKB2, TMC1, CDC21, WTM1, SCP1, SAM4, CUB1, YPL245W, TPK2, MIY2, RLM1, YFS1, SWI1, CMR3, TIP41,
CUR1, PEP8

Microarray analysis - WT vs TF Deletion (indirect evidence; Reimand 2010, PMID 20385592). Strain BY4741; S288C; R1158. Condition: Standard YPD conditions Dataset ewxtracted from The Longhorn Array Database (LAD). Transcription factor gene deletion. Genes negatively regulated (110):
PHO5, YBR144C, FZO1, MBA1, RIM2, KAR4, YCL046W, AGP1, CTO1, BPH1, TAF2, SRB8, GID12, SNA4, YDL062W, YDR095C, ECM18, MKC7, UPS3, YDR249C, PHM6, PMT7, HXT3, RGA2, UTP5,
URH1, YDR401W, SPP41, RMT2, YEF1, NPP2, YEL014C, MNN1, AIM10, AQY3, RPO41, YFL015C, YFL012W, YFH7, YGL262W, ZRT1, YGL074C, DST1, ALK1, YGR073C, RSR1, MTR3, NPR3, RTC3, SPL2,
SPO12, ROF1, GPI16, AIM18, PHO12, VHR1, NEO1, DAL4, YJL022W, BBC1, EMC2, JJJ3, YMR1, YKL202W, NNK1, CTK1, OAR1, PRI2, SPT23, TOF2, RQT4, PLN1, YLL065W, TPO1, YLR232W,
BUD6, YML082W, SEC14, NDE1, GCV2, SEC21, BNI1, FAP1, ALG8, SPO19, HOS3, CTF19, MCM4, BDH2, SAW1, SWD1, YAR060C, PHO11, IMD1, YBL062W, SKT5, MOH1, RRN10, RFT1, FLR1,
CHS3, OLA1, TCM62, PRP6, UBP14, AKL1, TIM54, YEL076C, YCL022C, YFL013W-A
